MNXR207066: reaction in the MetaNetX namespace

Reaction: ursocholate (MNXM10417) [side 1] + NAD(+) (MNXM8) [side 2] = 3alpha,12alpha-dihydroxy-7-oxo-5beta-cholanate (MNXM1092863) [side 1] + NADH (MNXM10) [side 2] + H(+) (MNXM1) [side 1]
Mass and charge balanced. Transport between compartments.
Compounds:
- ursocholate (MNXM10417; chebi:137880), C24H39O5, charge -1, SMILES C[C@H](CCC(=O)[O-])[C@H]1CC[C@H]2[C@@H]3[C@@H](O)C[C@@H]4C[C@H](O)CC[C@]4(C)[C@H]3C[C@H](O)[C@]12C
- NAD(+) (MNXM8; chebi:57540), C21H26N7O14P2, charge -1, SMILES NC(=O)C1=CC=C[N+]([C@@H]2O[C@H](COP(=O)([O-])OP(=O)([O-])OC[C@H]3O[C@@H](N4C=NC5=C4N=CN=C5N)[C@H](O)[C@@H]3O)[C@@H](O)[C@H]2O)=C1
- 3alpha,12alpha-dihydroxy-7-oxo-5beta-cholanate (MNXM1092863; chebi:11893), C24H37O5, charge -1, SMILES C[C@H](CCC(=O)[O-])[C@H]1CC[C@H]2[C@@H]3C(=O)C[C@@H]4C[C@H](O)CC[C@]4(C)[C@H]3C[C@H](O)[C@]12C
- NADH (MNXM10; chebi:57945), C21H27N7O14P2, charge -2, SMILES NC(=O)C1=CN([C@@H]2O[C@H](COP(=O)([O-])OP(=O)([O-])OC[C@H]3O[C@@H](N4C=NC5=C4N=CN=C5N)[C@H](O)[C@@H]3O)[C@@H](O)[C@H]2O)C=CC1
- H(+) (MNXM1; mnx:PROTON), H, charge 1, SMILES [H+]

The same reaction in each source database:
- VMH UCA7bHSDHe: Nicotinamide adenine dinucleotide [cytosol] + Ursocholate [extracellular] => h [cytosol] + Nicotinamide adenine dinucleotide - reduced [cytosol] + 3alpha,12alpha-Dihydroxy-7-oxo-5beta-cholanate [extracellular]
